OptFlux repository model iMG746: Threonine and Lysine Metabolism
Organism: an organism that the file does not name
14 reactions and 14 genes.

- L-Aspartate-4-semialdehyde + Pyruvate ⇌ 2-3-Dihydrodipicolinate + 2 H2O in the cytoplasm. dihydrodipicolinate synthase, encoded by Mbar_A1150.
- 2-3-Dihydrodipicolinate + H + Nicotinamide-adenine-dinucleotide-phosphate--reduced → Nicotinamide-adenine-dinucleotide-phosphate + 2-3-4-5-Tetrahydrodipicolinate in the cytoplasm. dihydrodipicolinate reductase NADPH (EC 1.3.1.26), encoded by Mbar_A1151.
- L-Glutamate + H2O + 2-3-4-5-Tetrahydrodipicolinate → 2-Oxoglutarate + LL-2,6-Diaminoheptanedioate in the cytoplasm. LL-diaminopimelate aminotransferase, encoded by Mbar_A2605.
- LL-2,6-Diaminoheptanedioate ⇌ meso-2-6-Diaminoheptanedioate in the cytoplasm. diaminopimelate epimerase (EC 5.1.1.7), no gene assigned.
- meso-2-6-Diaminoheptanedioate + H → CO2 + L-Lysine in the cytoplasm. diaminopimelate decarboxylase (EC 4.1.1.20), encoded by Mbar_A1641.
- L-Lysine ⇌ 3S-3-6-Diaminohexanoate in the cytoplasm. lysine 2 3 aminomutase (EC 5.4.3.2), encoded by Mbar_A0670.
- 3S-3-6-Diaminohexanoate + Acetyl-CoA → Coenzyme-A + H + N-epsilon-acetyl-beta-lysine in the cytoplasm. beta lysine acetyltransferase, encoded by Mbar_A0671.
- ATP + L-Lysine + tRNA-Lys → AMP + L-Lysine-tRNA-Lys + Diphosphate in the cytoplasm. Lysyl tRNA synthetase (EC 6.1.1.6), encoded by Mbar_A1507 or Mbar_A1667.
- Acetyl-CoA + 2-Oxoglutarate + H2O → Coenzyme-A + H + 2-Hydroxybutane-1-2-4-tricarboxylate in the cytoplasm. homocitrate synthase, encoded by Mbar_A2268 or Mbar_A2269.
- 2-3-Dihydrodipicolinate + H + Nicotinamide-adenine-dinucleotide--reduced → Nicotinamide-adenine-dinucleotide + 2-3-4-5-Tetrahydrodipicolinate in the cytoplasm. dihydrodipicolinate reductase NADH, encoded by Mbar_A1151.
- ATP + L-Homoserine → ADP + H + O-Phospho-L-homoserine in the cytoplasm. homoserine kinase (EC 2.7.1.39), no gene assigned.
- H2O + O-Phospho-L-homoserine → Phosphate + L-Threonine in the cytoplasm. threonine synthase (EC 4.2.3.1), encoded by Mbar_A2049 or Mbar_A3541.
- L-Threonine ⇌ Acetaldehyde + Glycine in the cytoplasm. Threonine Aldolase, encoded by Mbar_A2316.
- ATP + L-Threonine + tRNA-Thr → AMP + Diphosphate + L-Threonyl-tRNA-Thr in the cytoplasm. Threonyl tRNA synthetase (EC 6.1.1.3), encoded by Mbar_A2945.